Text mining of the figure suggests these Homo sapiens genes: FLNB, AGER, C2

Caption: Strategies for targeting RAGE. Experimental evidence from animal models as well as associative evidence in human studies provides strong support for the role of this pathway in the pathogenesis of diabetes and its complications. Indeed, a number of therapeutic strategies targeting RAGE and its signaling pathways are in active therapeutic development. Examples of such strategies are shown in this figure, including sRAGE, the extracellular ligand binding domain of RAGE that sequesters RAGE ligands and blocks their activation of cell surface receptors (I); anti-RAGE antibodies (II); small molecules that block the binding of RAGE ligands to the receptor (III); RAGE peptide aptamers that block ligand binding to the various domains of RAGE (IV); nanocarriers delivering siRNAs to knockdown RAGE expression (V); and small molecules (or other forms of agents) that block the binding of the RAGE tail to the FH1 domain of mDia1 (VI).
Paper: Emerging Targets for Therapeutic Development in Diabetes and Its Complications: The RAGE Signaling Pathway. EMS Litwinoff, et al. Clin Pharmacol Ther. ;98(2):135-144. PMC4621004, F5
Pathway figure: Strategies for targeting RAGE
